# Disabled homolog 2 (gene DAB2, UniProt P98082, HMDBP14533); also called Adaptor molecule disabled-2, Differentially expressed in ovarian carcinoma 2, Differentially-expressed protein 2, DOC-2

Organism: Homo sapiens
Specific function: Adapter protein that functions as clathrin-associated sorting protein (CLASP) required for clathrin-mediated endocytosis of selected cargo proteins. Can bind and assemble clathrin, and binds simultaneously to phosphatidylinositol 4,5-bisphosphate (PtdIns(4,5)P2) and cargos containing non-phosphorylated NPXY internalization motifs, such as the LDL receptor, to recruit them to clathrin-coated pits. Can function in clathrin-mediated endocytosis independently of the AP-2 complex. Involved in endocytosis of integrin beta-1; this function seems to redundant with the AP-2 complex and seems to require DAB2 binding to endocytosis accessory EH domain-containing proteins such as EPS15, EPS15L1 and ITSN1. Involved in endocytosis of cystic fibrosis transmembrane conductance regulator/CFTR. Involved in endocytosis of megalin/LRP2 lipoprotein receptor during embryonal development. Required for recycling of the TGF-beta receptor. Involved in CFTR trafficking to the late endosome. Involved in several receptor-mediated signaling pathways. Involved in TGF-beta receptor signaling and facilitates phosphorylation of the signal transducer SMAD2. Mediates TFG-beta-stimulated JNK activation. May inhibit the canoniocal Wnt/beta-catenin signaling pathway by stabilizing the beta-catenin destruction complex through a competing association with axin preventing its dephosphorylation through protein phosphatase 1 (PP1). Sequesters LRP6 towards clathrin-mediated endocytosis, leading to inhibition of Wnt/beta-catenin signaling. May activate non-canonical Wnt signaling. In cell surface growth factor/Ras signaling pathways proposed to inhibit ERK activation by interrupting the binding of GRB2 to SOS1 and to inhibit SRC by preventing its activating phosphorylation at 'Tyr-419'. Proposed to be involved in modulation of androgen receptor (AR) signaling mediated by SRC activation; seems to compete with AR for interaction with SRC. Plays a role in the CSF-1 signal transduction pathway. Plays a role in cellular differentiation. Involved in cell positioning and formation of visceral endoderm (VE) during embryogenesis and proposed to be required in the VE to respond to Nodal signaling coming from the epiblast. Required for the epithelial to mesenchymal transition, a process necessary for proper embryonic development. May be involved in myeloid cell differentiation and can induce macrophage adhesion and spreading. May act as a tumor suppressor.
Domains: PID (PF00640)

## Pathways
Endocytosis (map04144)

## Associated metabolites
TGF-beta

## Gene Ontology
Biological process: multicellular organismal development; apoptotic process; negative regulation of transcription from RNA polymerase II promoter; negative regulation of apoptotic process; negative regulation of protein binding; positive regulation of transcription from RNA polymerase II promoter; protein transport; receptor-mediated endocytosis; positive regulation of cell migration; positive regulation of protein phosphorylation; positive regulation of proteasomal ubiquitin-dependent protein catabolic process; positive regulation of early endosome to late endosome transport; Wnt receptor signaling pathway; negative regulation of canonical Wnt receptor signaling pathway; negative regulation of androgen receptor signaling pathway; membrane organization; negative regulation of protein localization to plasma membrane; positive regulation of epithelial to mesenchymal transition; positive regulation of endocytosis; positive regulation of pathway-restricted SMAD protein phosphorylation; positive regulation of SMAD protein signal transduction; positive regulation of transforming growth factor beta receptor signaling pathway; positive regulation of Wnt signaling pathway, planar cell polarity pathway; positive regulation of clathrin-dependent endocytosis; leading edge cell differentiation
Cellular component: cytosol; cytoplasm; plasma membrane; intracellular membrane-bounded organelle; lysosomal membrane; focal adhesion; clathrin-coated vesicle; coated pit; fibrillar center; clathrin-coated vesicle membrane
Molecular function: protein C-terminus binding; clathrin adaptor activity; SMAD binding; cargo receptor activity

## References
PMID 15489334, PMID 18669648, PMID 19413330, PMID 16964243, PMID 15372022, PMID 11967127, PMID 20068231, PMID 23186163, PMID 21269460, PMID 24275569, PMID 22484487, PMID 11387212, PMID 12805222, PMID 21097498, PMID 8660969, PMID 9620555, PMID 10340382, PMID 8314147, PMID 10769163, PMID 14596919, PMID 15134832, PMID 16267015, PMID 16984970, PMID 19306879, PMID 21995445, PMID 22491013